scutellarin
Mus musculus, Comparative Toxicogenomics Database, MeSH C484876

Interactions in context:
- scutellarin inhibits the reaction [[Streptozocin co-treated with Dietary Fats] results in increased expression of BAX mRNA] (PMID 34610774)
- scutellarin inhibits the reaction [[Streptozocin co-treated with Dietary Fats] results in increased expression of BAX protein] (PMID 34610774)
- scutellarin inhibits the reaction [[Streptozocin co-treated with Dietary Fats] results in decreased expression of BCL2 mRNA] (PMID 34610774)
- scutellarin inhibits the reaction [[Streptozocin co-treated with Dietary Fats] results in decreased expression of BCL2 protein] (PMID 34610774)
- scutellarin affects the reaction [RIPK1 protein affects the reaction [Zearalenone results in increased cleavage of CASP3 protein]] (PMID 36252740)
- scutellarin inhibits the reaction [[Streptozocin co-treated with Dietary Fats] results in increased expression of CASP3 mRNA] (PMID 34610774)
- scutellarin inhibits the reaction [[Streptozocin co-treated with Dietary Fats] results in increased expression of CASP3 protein] (PMID 34610774)
- scutellarin inhibits the reaction [Zearalenone results in increased cleavage of CASP3 protein] (PMID 36252740)
- scutellarin inhibits the reaction [[Streptozocin co-treated with Dietary Fats] results in increased expression of CASP9 mRNA] (PMID 34610774)
- scutellarin inhibits the reaction [[Streptozocin co-treated with Dietary Fats] results in increased expression of CASP9 protein] (PMID 34610774)
- scutellarin inhibits the reaction [[Streptozocin co-treated with Dietary Fats] results in decreased expression of HMOX1 mRNA] (PMID 34610774)
- scutellarin inhibits the reaction [[Streptozocin co-treated with Dietary Fats] results in decreased expression of IKBKB protein] (PMID 34610774)
- scutellarin inhibits the reaction [[Streptozocin co-treated with Dietary Fats] results in increased expression of IL6 mRNA] (PMID 34610774)
- scutellarin inhibits the reaction [Zearalenone results in increased expression of JUN protein] (PMID 36252740)
- scutellarin inhibits the reaction [[Streptozocin co-treated with Dietary Fats] results in increased expression of KEAP1 mRNA] (PMID 34610774)
- scutellarin inhibits the reaction [[Streptozocin co-treated with Dietary Fats] results in increased expression of KEAP1 protein] (PMID 34610774)
- scutellarin inhibits the reaction [Zearalenone results in increased expression of MAP2K4 protein] (PMID 36252740)
- scutellarin inhibits the reaction [[Streptozocin co-treated with Dietary Fats] results in increased expression of MYD88 mRNA] (PMID 34610774)
- scutellarin inhibits the reaction [[Streptozocin co-treated with Dietary Fats] results in decreased expression of NFE2L2 mRNA] (PMID 34610774)
- scutellarin inhibits the reaction [[Streptozocin co-treated with Dietary Fats] results in decreased expression of NFE2L2 protein] (PMID 34610774)
- scutellarin inhibits the reaction [[Streptozocin co-treated with Dietary Fats] results in increased expression of NFKB1 mRNA] (PMID 34610774)
- scutellarin inhibits the reaction [[Streptozocin co-treated with Dietary Fats] results in decreased expression of NFKBIB mRNA] (PMID 34610774)
- scutellarin inhibits the reaction [[Streptozocin co-treated with Dietary Fats] results in increased expression of NPPB protein] (PMID 34610774)
- scutellarin inhibits the reaction [[Streptozocin co-treated with Dietary Fats] results in decreased expression of NQO1 mRNA] (PMID 34610774)
- scutellarin inhibits the reaction [[Streptozocin co-treated with Dietary Fats] results in increased expression of PARP1 mRNA] (PMID 34610774)
- scutellarin inhibits the reaction [[Streptozocin co-treated with Dietary Fats] results in increased expression of RELA protein] (PMID 34610774)
- scutellarin inhibits the reaction [Zearalenone results in increased expression of RIPK1 mRNA] (PMID 36252740)
- scutellarin inhibits the reaction [Zearalenone results in increased expression of RIPK1 protein] (PMID 36252740)
- scutellarin inhibits the reaction [[Streptozocin co-treated with Dietary Fats] results in increased expression of TLR4 mRNA] (PMID 34610774)
- scutellarin inhibits the reaction [[Streptozocin co-treated with Dietary Fats] results in increased expression of TNF mRNA] (PMID 34610774)
- scutellarin inhibits the reaction [[Streptozocin co-treated with Dietary Fats] results in increased expression of TNF protein] (PMID 34610774)

Effects on cell and tissue processes:
- scutellarin inhibits the reaction [[Streptozocin co-treated with Dietary Fats] results in increased apoptotic process], in Heart (PMID 34610774)
- scutellarin inhibits the reaction [[[Streptozocin co-treated with Dietary Fats] affects cholesterol metabolic process] which results in decreased abundance of Cholesterol, HDL], in Serum (PMID 34610774)
- scutellarin inhibits the reaction [[[Streptozocin co-treated with Dietary Fats] affects cholesterol metabolic process] which results in increased abundance of Cholesterol], in Serum (PMID 34610774)
- scutellarin inhibits the reaction [[[Streptozocin co-treated with Dietary Fats] affects cholesterol metabolic process] which results in increased abundance of Cholesterol, LDL], in Serum (PMID 34610774)
- scutellarin inhibits the reaction [[Streptozocin co-treated with Dietary Fats] results in increased detection of oxidative stress], in Heart (PMID 34610774)
- scutellarin inhibits the reaction [[[Streptozocin co-treated with Dietary Fats] results in increased detection of oxidative stress] which results in increased abundance of Malondialdehyde], in Heart (PMID 34610774)
- scutellarin inhibits the reaction [[[Streptozocin co-treated with Dietary Fats] results in increased detection of oxidative stress] which results in increased protein oxidation], in Heart (PMID 34610774)
- scutellarin inhibits the reaction [[Streptozocin co-treated with Dietary Fats] results in decreased glutathione peroxidase activity], in Heart (PMID 34610774)
- scutellarin inhibits the reaction [[Streptozocin co-treated with Dietary Fats] results in decreased glutathione transferase activity], in Heart (PMID 34610774)
- scutellarin inhibits the reaction [[Streptozocin co-treated with Dietary Fats] results in increased leukocyte migration involved in inflammatory response], in Heart (PMID 34610774)
- scutellarin inhibits the reaction [[Streptozocin co-treated with Dietary Fats] results in increased necrotic cell death], in Myocardium, Muscle Cells (PMID 34610774)
- scutellarin inhibits the reaction [[Streptozocin co-treated with Dietary Fats] results in decreased superoxide dismutase activity], in Heart (PMID 34610774)
- scutellarin inhibits the reaction [[[Streptozocin co-treated with Dietary Fats] affects triglyceride metabolic process] which results in increased abundance of Triglycerides], in Serum (PMID 34610774)
